Ortholog: nicotianamine aminotransferase
KEGG ortholog K14271
Symbol: NAAT
EC: 2.6.1.80

Reactions catalysed:
- Nicotianamine + 2-Oxoglutarate <=> 3''-Deamino-3''-oxonicotianamine + L-Glutamate (R07277)

Pathways:
- Biosynthesis of various plant secondary metabolites (map00999)
- Metabolic pathways (map01100)
- Biosynthesis of secondary metabolites (map01110)

Modules:
- Mugineic acid biosynthesis, methionine => 3-epihydroxymugineic acid (M00953)

Functional classification:
- KEGG Orthology (KO) > Brite Hierarchies > Protein families: metabolism > Amino acid related enzymes
- Enzymes > 2. Transferases > 2.6  Transferring nitrogenous groups > 2.6.1  Transaminases > 2.6.1.80  nicotianamine aminotransferase
- Amino acid related enzymes > Aminotransferase (transaminase) > Others

Genes in model organisms:
- Oryza sativa japonica (Japanese rice): NAAT1

Cross-references:
- GO: 0033855

References:
- Inoue H et al. Identification and localisation of the rice nicotianamine aminotransferase gene OsNAAT1 expression suggests the site of phytosiderophore synthesis in rice. Plant Mol Biol 66:193-203 (2008) doi:10.1007/s11103-007-9262-8
- Takahashi M et al. Cloning two genes for nicotianamine aminotransferase, a critical enzyme in iron acquisition (Strategy II) in graminaceous plants. Plant Physiol 121:947-56 (1999) doi:10.1104/pp.121.3.947
